RECON1: Limonene and pinene degradation
Organism: Homo sapiens
9 reactions and 15 genes.

1. Cis-2-Methyl-5-isopropylhexa-2,5-dienoyl-CoA hydro-lyase (m), EC 4.2.1.17
   Cis-2-Methyl-5-isopropylhexa-2,5-dienoyl-CoA + H2O ⇌ 3-Hydroxy-2,6-dimethyl-5-methylene-heptanoyl-CoA  (mitochondria)
   Genes: (HADHB and HADHA) or AUH
   MetaNetX MNXR96408

2. Trans-2-Methyl-5-isopropylhexa-2,5-dienoyl-CoA hydro-lyase (m), EC 4.2.1.17
   H2O + Trans-2-Methyl-5-isopropylhexa-2,5-dienoyl-CoA ⇌ 3-Hydroxy-2,6-dimethyl-5-methylene-heptanoyl-CoA  (mitochondria)
   Genes: AUH or (HADHB and HADHA)
   MetaNetX MNXR104660

3. Cis-2-Methyl-5-isopropylhexa-2,5-dienoyl-CoA hydro-lyase (x), EC 4.2.1.17
   Cis-2-Methyl-5-isopropylhexa-2,5-dienoyl-CoA + H2O ⇌ 3-Hydroxy-2,6-dimethyl-5-methylene-heptanoyl-CoA  (peroxisome/glyoxysome)
   Genes: ECH1 or EHHADH
   MetaNetX MNXR96408

4. Trans-2-Methyl-5-isopropylhexa-2,5-dienoyl-CoA hydro-lyase (x), EC 4.2.1.17
   H2O + Trans-2-Methyl-5-isopropylhexa-2,5-dienoyl-CoA ⇌ 3-Hydroxy-2,6-dimethyl-5-methylene-heptanoyl-CoA  (peroxisome/glyoxysome)
   Genes: ECH1 or EHHADH
   MetaNetX MNXR104660

5. Cytochrome P450 2C9
   H+ + Limnen c + NADPH + O2 → (-)-trans-carveol + H2O + NADP+  (cytosol)
   Genes: CYP2C19 or CYP2C9
   MetaNetX MNXR102277

6. Cytochrome P450 2C9, EC 1.14.13.49
   H+ + Limnen c + NADPH + O2 → H2O + NADP+ + Perillyl alcohol  (cytosol)
   Genes: CYP2C19 or CYP2C9
   Rhea 23434, 23433; KEGG R02470; MetaNetX MNXR102278

7. Cytochrome P450 2C9
   (+)-alpha-Pinene + H+ + NADPH + O2 → Alpha-Pinene-oxide + H2O + NADP+  (cytosol)
   Genes: CYP2C9 or CYP2C19
   MetaNetX MNXR102279

8. Perillyl aldehyde:NAD+ oxidoreductase, EC 1.2.1.3
   H2O + NAD+ + Perillyl aldehyde → 2 H+ + NADH + Perillic acid  (cytosol)
   Genes: ALDH1A2 or ALDH9A1 or ALDH1A1 or ALDH7A1 or ALDH1A2 or ALDH3A2 or ALDH1A2
   MetaNetX MNXR103375

9. Perillyl aldehyde:NAD+ oxidoreductase (m), EC 1.2.1.3
   H2O + NAD+ + Perillyl aldehyde → 2 H+ + NADH + Perillic acid  (mitochondria)
   Genes: ALDH2 or ALDH1B1 or ALDH4A1 or ALDH4A1
   MetaNetX MNXR103375

Genes: HADHB, HADHA, AUH, ECH1, EHHADH, CYP2C19, CYP2C9, ALDH1A2, ALDH9A1, ALDH1A1, ALDH7A1, ALDH3A2, ALDH2, ALDH1B1, ALDH4A1